Advancements in CHO metabolomics: techniques, current state and evolving methodologies
Advancements in CHO metabolomics: techniques, current state and evolving methodologies. Rita Singh, et al. Front Bioeng Biotechnol. 2024;12:1347138. PMC11004234, F3

Metabolic overview of CHO culture representing key metabolites and pathways expressed over different phases of cell culture. Red represents downregulated metabolites/pathways, and green represents upregulated metabolites/pathways. Abbreviations: TCA- Tricarboxylic acid cycle, PPP- Pentose Phosphate Pathway, dNTPs-deoxy Nucleoside Triphosphates, Qp-cell specific productivity, AMP- Adenosine monophosphate, GMP- Guanosine monophosphate, ADP- Adenosine diphosphate, GDP- Guanosine diphosphate, dCTP- Deoxycytidine triphosphate, CTP- Cytidine triphosphate, GTP- Guanosine triphosphate, ATP- Adenosine triphosphate, NAD-Nicotinamide adenine dinucleotide, NADH- nicotinamide adenine dinucleotide (NAD) + hydrogen, GSH- Glutathione, FAD-flavin adenine dinucleotide.

Possible Homo sapiens genes, matched automatically to the figure's text: STMN1, PAEP, PREP, PTPN22, SLC25A1, MTG1, ATP8A2, NT5C2, APRT, MFAP1, WDTC1, BRCA2, FANCD2, PSEN1, DECR1
